Relations of Homo sapiens PSCA in Comparative Toxicogenomics Database, through Pathway Commons
Gene-to-gene relations here were derived automatically, often by joining two papers through a shared chemical. They need not mean that one gene acts on the other.

PSCA has its expression controlled by TGFB1 [PMID 30165855].
PSCA is affected by 17beta-estradiol [PMID 19619570, 28591870, 28711546, 30165855, 31614463]; 2,3,7,8-tetrachlorodibenzodioxine [PMID 14761676, 19619570, 20106945]; 3,3',5-triiodo-L-thyronine [PMID 14761676]; 4,4'-sulfonyldiphenol [PMID 28591870]; Aflatoxin B2 alpha [PMID 30157460]; Bisphenol B [PMID 28591870]; CGP 52608 [PMID 28238834]; N(alpha)-methyl-L-tryptophan [PMID 31054353]; S-(1,2-dichlorovinyl)-L-cysteine [PMID 35811015]; aflatoxin [PMID 34561900]; aflatoxin B1 [PMID 30157460]; androgen [PMID 16015594]; apigenin [PMID 18331776]; aristolochic acid A [PMID 33212167]; arsenite(3-) [PMID 23974009]; benzo[a]pyrene [PMID 27901495, 30157460, 35870112]; benzo[a]pyrene diol epoxide I [PMID 19150397]; benzo[e]pyrene [PMID 30157460]; bisphenol A [PMID 22687993, 28591870, 28711546, 33376534]; bisphenol F [PMID 28591870]; chrysin [PMID 18331776]; cisplatin [PMID 27392435]; cyclosporin A [PMID 20106945]; ethylparaben [PMID 37690743]; hydrogen peroxide [PMID 20044591].
PSCA is affected by kaempferol [PMID 18331776]; luteolin [PMID 18331776, 19397994]; methapyrilene [PMID 30157460]; myricetin [PMID 18331776]; paracetamol [PMID 29067470]; polychlorobiphenyl [PMID 14761676]; propanal [PMID 26079696]; quercetin [PMID 18331776]; silicon dioxide [PMID 25895662]; sodium arsenate [PMID 12727804]; sodium arsenite [PMID 12727804, 29301061, 37682722]; valproic acid [PMID 29154799].
PSCA is in a complex with RORA.